hsa-miR-3199
Homo sapiens, miRTarBase

Content: experimentally tested microRNA to target interactions; genes are those of the organism named

Weak evidence from HITS-CLIP, PMID 19536157 (8):
- ADAP2 (ArfGAP with dual PH domains 2)
- AKR7A2 (aldo-keto reductase family 7 member A2)
- CIAO1 (cytosolic iron-sulfur assembly component 1)
- ERMAP (erythroblast membrane associated protein (Scianna blood group))
- IL7R (interleukin 7 receptor)
- RNPEPL1 (arginyl aminopeptidase like 1)
- SLC22A12 (solute carrier family 22 member 12)
- SPRED3 (sprouty related EVH1 domain containing 3)

Weak evidence from HITS-CLIP, PMID 21572407 (8):
KHDC4 FPGS ESYT2 TIPE1 DNAJC18 GMPS C1RL TUBD1

Weak evidence from HITS-CLIP, PMID 23313552 (6):
ATP1B3 CYBRD1 DNAL1 FEM1A IGSF9B SLC35F5

Weak evidence from HITS-CLIP, PMID 23824327 (58):
ALDH5A1, ARHGAP26, CAPZA2, CAV2, CCS, CD99, CEACAM5, CEP43, CFAP298, COMMD2, CPE, CSRP1, DCTN5, DPY19L4, DUXA, FBXO48, GTF2H2, GTF2H2C, HINFP, ICA1L, INTU, KCNK3, KREMEN1, LAT2, LRRC58,
MACC1, MASTL, MRPL17, MRPS16, MRTO4, MTO1, PHAX, PLPP3, RAB11FIP4, RDH13, RESF1, RNF14, RRP7A, SAR1A, SF3B1, SGCD, SIRAL2, SLC25A33, SLC33A1, STAT3, TIAL1, TMEM106B, TONSL, TRPC4AP, TTC38,
VEZT, WASF3, WNT2B, ZMYM4, ZNF417, ZNF454, ZNF551, ZNF573

Weak evidence from HITS-CLIP, PMID 24906430 (9):
DARS2, MCTS1, RNF149, RRP36, SLC60A2, SON, STPG1, SYK, ZKSCAN1

Weak evidence from HITS-CLIP, PMID 27418678 (5):
- ADGRF2P (adhesion G protein-coupled receptor F2, pseudogene)
- DGKE (diacylglycerol kinase epsilon)
- APBA1 (amyloid beta precursor protein binding family A member 1)
- TNFSF10 (TNF superfamily member 10)
- SLC1A5 (solute carrier family 1 member 5)

Weak evidence from PAR-CLIP, PMID 20371350 (3):
- KDM6B (lysine demethylase 6B)
- PRR14L (proline rich 14 like)
- SET (SET nuclear proto-oncogene)

Weak evidence from PAR-CLIP, PMID 21572407 (1):
- HNRNPC (heterogeneous nuclear ribonucleoprotein C)

Weak evidence from PAR-CLIP, PMID 22012620 (3):
- ANGEL2 (angel homolog 2)
- OIP5 (Opa interacting protein 5)
- ZNF563 (zinc finger protein 563)

Weak evidence from PAR-CLIP, PMID 22100165 (1):
- TMEM117 (transmembrane protein 117)

Weak evidence from PAR-CLIP, PMID 23446348 (2):
HMGA2, TPM3

Weak evidence from PAR-CLIP, PMID 23592263 (10):
- TNPO2 (transportin 2)
- RAI1 (retinoic acid induced 1)
- CCDC117 (coiled-coil domain containing 117)
- TDRKH (tudor and KH domain containing)
- SLC7A5 (solute carrier family 7 member 5)
- PCSK2 (proprotein convertase subtilisin/kexin type 2)
- S1PR3 (sphingosine-1-phosphate receptor 3)
- UBE2Q1 (ubiquitin conjugating enzyme E2 Q1)
- HOXB8 (homeobox B8)
- CHAC1 (ChaC glutathione specific gamma-glutamylcyclotransferase 1)

Weak evidence from PAR-CLIP, PMID 24398324 (1):
CASP16P

Weak evidence from PAR-CLIP, PMID 26701625 (12):
BCL2L2-PABPN1, CAPNS1, FBRS, GTPBP2, HOXA7, NIBAN2, NUCB1, PABPN1, SEMA6B, SFN, ZC3H7B, ZFAND3

Weak evidence from PAR-CLIP, PMID 27292025 (11):
FKTN, PROSER2, SLC43A2, TIGD2, TOR4A, CBARP, CENPM, NOP53, C3, TLR10, MED29
